Osmium Reduction: biotransformation pathway (enviPath, EAWAG-BBD)

Osmium tetroxide is commonly used as a fixative to prepare biological specimens for electron microscopy. More information on Osmium is found in the Os entry in the EAWAG-BBD Biochemical Periodic Table. [http://www.ncbi.nlm.nih.gov/pubmed/14001842|Woolfolk and Whiteley (1962)] reported that extracts of Micrococcus lactilyticus (now Veillonella atypica) reduced Osmium tetroxide to Osmate (OsO4-) and reduced Osmium dioxide and Osmium(III) chloride to Osmium metal. The authors also observed reduction of Osmium tetroxide by extracts of Desulfovibrio desulfuricans.